The regulatory effects of foxtail millet on the progression of colitis-associated colorectal cancer (CRC)
Dietary Supplementation of Foxtail Millet Ameliorates Colitis-Associated Colorectal Cancer in Mice via Activation of Gut Receptors and Suppression of the STAT3 Pathway. Bowei Zhang, et al. Nutrients. 2020 Aug;12(8):2367. PMC7468867, Figure 9

Mechanism of the regulatory effects of foxtail millet on the progression of colitis-associated colorectal cancer (CRC).

Automatic matches of the figure's words to Homo sapiens gene names (unchecked): MICE, AHR, FOXP3, PCNA, STAT3
